Relations of Homo sapiens P3H3 in Comparative Toxicogenomics Database, through Pathway Commons
This database curates links between chemicals and genes. Its gene-to-gene pairs are inferred by rule, often only because both genes are linked to the same chemical, so the cited papers may not show a direct effect.

P3H3 has its expression controlled by TGFB1 [PMID 30165855].
P3H3 is affected by 17beta-estradiol [PMID 30165855]; 2-palmitoylglycerol [PMID 37199045]; Bisphenol B [PMID 34186270]; Copper [PMID 24690739]; N(alpha)-methyl-L-tryptophan [PMID 31054353]; aflatoxin B1 [PMID 30157460]; aristolochic acid A [PMID 33212167]; benzo[a]pyrene [PMID 27901495, 30157460]; benzo[e]pyrene [PMID 30157460]; bisphenol A [PMID 34186270]; cisplatin [PMID 27392435]; cobalt dichloride [PMID 19320972]; copper(II) sulfate [PMID 19549813]; disulfiram [PMID 24690739]; doxorubicin [PMID 29803840]; gold molecular entity [PMID 34973136]; ivermectin [PMID 32959892]; methapyrilene [PMID 30157460]; ozone [PMID 35430440]; perfluorooctanoic acid [PMID 26879310]; sunitinib [PMID 31533062]; valproic acid [PMID 23179753, 28001369, 29154799].